Category: Phosphoenolpyruvate carboxykinase deficiency
Organism: Homo sapiens
Source: DisGeNet, disease

Members (2):
- PCK1, PCK2